EC 3.4.21.45: complement factor I (BRENDA) (part 1 of 3)
Reaction: Inactivates complement subcomponents C3b, iC3b and C4b by proteolytic cleavage
Class: Hydrolases > Acting on peptide bonds (peptidases) > Serine endopeptidases
Synonyms: complement compoment C3b inactivator, C3b inactivator, complement C3b/C4b inactivator, complement C4b inactivator, C3bINA, conglutinogen-activating factor C, complement C3b inactivator, factor I, complement C4bi, C3b/C4b inactivator, fI, IF, CFI, complement inhibitor factor I, complement regulator factor I, complement factor I, GcIf-1, GcIf-2, GcIf-3, GcIf-4, serine protease Factor I, factor I-like activity, plasma protease factor I

Protein in Homo sapiens: studied in [Ekdahl 1990, Medicus 1983, Hsiung 1982, Crossley 1981, Nagasawa 1980, Fujita 1979, Gaither 1979, DiScipio 1994, Van den Berg 1997, Ekdahl 1995, Cunnion 2004, Tsiftsoglou 2004, Tsiftsoglou 2005, Cunnion 2005, Chan 2009, Nilsson 2009, Yuasa 2008, Wang 2008, Hair 2008, Ponce-Castro 2008, Nilsson 2010, Hair 2010, Ennis 2010, Roversi 2011, Sanchez-Gallego 2012]; studied in [Malm 2012, Okroj 2015, Kumar 2017]; patients with hemolytic uremic syndrome [Kavanagh 2005]; CFI (P05156) (encoded by CFI gene) [Tsiftsoglou 2006, Nilsson 2007, Timar 2007, Okroj 2008, Kavanagh 2008]; Caucasian individuals [Fagerness 2009]; CFI (P05156) [Nakahata 2008]; gene CFI [Broderick 2013]
Natural substrates and products in Homo sapiens: complement component C3b + H2O -> ? (cleavage at five different sites in the alpha-chain, generating complement component C3d.g-like fragments with three different N-terminal and two different C-terminal ends) [Ekdahl 1990]; complement component C3bi + H2O -> ? (the breakdown of human erythrocyte-bound C3bi molecules in serum or plasma is mediated only by factor I) [Medicus 1983]; complement component C3b + H2O -> complement component iC3b + ? (the complement C3 fragments C3b and iC3b appear on the surface of several virulent Staphylococcus aureus strains of capsule polysaccharide type 5 and 8. Factor I mediates the cleavage of C3b to iC3b on the surface of Staphylococcus aureus and appears to be able to function without the serum cofactor, factor H) [Cunnion 2004]; complement component C3(NH3) + H2O -> ? (cleaved by SP domain-form) [Tsiftsoglou 2005]; complement component C3b + H2O -> complement component iC3b (product: a major opsonin) [Tsiftsoglou 2005, Kavanagh 2005, Cunnion 2005]; complement component C4b + H2O -> ? [Tsiftsoglou 2005, Kavanagh 2005, Cunnion 2005, Okroj 2015, Kumar 2017]; complement component C3b + H2O -> complement component C3c + ? (mutation of complement factor I associated to atypical hemolytic uremic syndrome analyzed, activity observed in mutant protein comparable to wild-type) [Nilsson 2007]; complement component C4b + H2O -> complement component C4c + C4d [Nilsson 2007, Timar 2007, Okroj 2008, Kavanagh 2008]; complement component C3b + H2O -> complement component C3c + ? [Timar 2007, Okroj 2008, Kavanagh 2008]; Staphylococcus aureus expressing clumping factor A (ClfA) (P336A Y338S) is more susceptible to complement-mediated phagocytosis than a ClfA-null mutant or the wild type. Unlike clumping factor A, the mutant ClfA(P336A Y338S) does not enhance factor I cleavage of C3b to iC3b and inhibits the cofactor function of factor H. Fibrinogen enhances factor I binding to clumping factor A and the Staphylococcus aureus surface [Hair 2010]; complement component C3b + H2O -> ? (degradation in presence of C4b binding protein and factor H) [Malm 2012]; complement component C4b + H2O -> ? (degradation in presence of C4b binding protein and factor H) [Malm 2012]; complement component C3b + H2O -> ? [Okroj 2015]
Substrates and products in Homo sapiens: complement component C3b + H2O -> complement component C3c + ? (cleavage at five different sites in the alpha-chain, generating complement component C3d.g-like fragments with three different N-terminal and two different C-terminal ends) [Ekdahl 1990]; complement component C3bi + H2O -> complement component C3c + ? (complement component C3bi bound to human erythrocytes is rapidly cleaved, unlike complement component C3bi bound to other species) [Medicus 1983]; complement component C3b + H2O -> complement component C3c + ? [Hsiung 1982, Crossley 1981, Fujita 1979, Gaither 1979, Van den Berg 1997]; complement component C4b + H2O -> complement component C4c + C4d [Hsiung 1982, Crossley 1981, Fujita 1979]; complement component C4b + H2O -> complement component C4c + C4d (a nicked form of complement component C4b, complement component C4b', consisting of four disulfide-linked polypeptide chains, is formed as an intermediate product before cleavage of complement component C4b into complement component C4c and complement component C4d) [Nagasawa 1980]; complement component C3b + H2O -> complement component C3c + ? (phosphorylation of complement component C3b inhibits the cleavage of the alpha'-chain of complement component C3b) [Ekdahl 1995]; complement component C3b + H2O -> complement component iC3b + ? (cleavage does not require presence of factor H) [Cunnion 2004]; benzoyl-Arg-4-methylcoumaryl-7-amide + H2O -> benzoyl-Arg + 7-amino-4-methylcoumarin (low activity) [Tsiftsoglou 2004]; benzyloxycarbonyl-Gly-Gly-Arg-4-methylcoumaryl-7-amide + H2O -> benzyloxycarbonyl-Gly-Gly-Arg + 7-amino-4-methylcoumarin (low activity) [Tsiftsoglou 2004]; benzyloxycarbonyl-Gly-Pro-Arg-4-methylcoumaryl-7-amide + H2O -> benzyloxycarbonyl-Gly-Pro-Arg + 7-amino-4-methylcoumarin [Tsiftsoglou 2004]; benzyloxycarbonyl-Leu-Leu-Arg-4-methylcoumaryl-7-amide + H2O -> benzyloxycarbonyl-Leu-Leu-Arg + 7-amino-4-methylcoumarin [Tsiftsoglou 2004]; benzyloxycarbonyl-Phe-Arg-4-methylcoumaryl-7-amide + H2O -> benzyloxycarbonyl-Phe-Arg + 7-amino-4-methylcoumarin (low activity) [Tsiftsoglou 2004]; methylsulfonyl-D-Phe-Gly-Arg-4-methylcoumaryl-7-amide + H2O -> methylsulfonyl-D-Phe-Gly-Arg + 7-amino-4-methylcoumarin [Tsiftsoglou 2004]; no cleavage of H-Gly-Arg-7-amido-4-methylcoumarin, MeOSuc-Ala-Ala-Pro-Val-7-amido-4-methylcoumarin or N-alpha-tert-butyloxycarbonyl-leu-Gly-Arg-7-amido-4-methylcoumarin [Tsiftsoglou 2004]; N-alpha-tert-butyloxycarbonyl-Val-Leu-Lys-4-methylcoumaryl-7-amide + H2O -> N-alpha-tert-butyloxycarbonyl-Val-Pro-Lys + 7-amino-4-methylcoumarin (low activity) [Tsiftsoglou 2004]
Substrates and products in Homo sapiens: N-alpha-tert-butyloxycarbonyl-Val-Pro-Arg-4-methylcoumaryl-7-amide + H2O -> N-alpha-tert-butyloxycarbonyl-Val-Pro-Arg + 7-amino-4-methylcoumarin [Tsiftsoglou 2004]; Phe-Gly-Arg-4-methylcoumaryl-7-amide + H2O -> Phe-Gly-Arg + 7-amino-4-methylcoumarin [Tsiftsoglou 2004]; Pro-Phe-Arg-4-methylcoumaryl-7-amide + H2O -> Pro-Phe-Arg + 7-amino-4-methylcoumarin (low activity) [Tsiftsoglou 2004]; tert-butyloxycarbonyl-Asp(benzyl ester)-Pro-Arg-4-methylcoumaryl-7-amide + H2O -> tert-butyloxycarbonyl-Asp(benzyl ester)-Pro-Arg + 7-amino-4-methylcoumarin [Tsiftsoglou 2004]; tert-butyloxycarbonyl-Ile-Glu-Gly-Arg-4-methylcoumaryl-7-amide + H2O -> tert-butyloxycarbonyl-Ile-Glu-Gly-Arg + 7-amino-4-methylcoumarin (low activity) [Tsiftsoglou 2004]; tert-butyloxycarbonyl-Phe-Ser-Arg-4-methylcoumaryl-7-amide + H2O -> tert-butyloxycarbonyl-Phe-Ser-Arg + 7-amino-4-methylcoumarin (low activity) [Tsiftsoglou 2004]; complement component C3 + H2O -> ? (structural but not functional roles for the three N-linked oligosaccharide chains indicated, N-linked glycan pool composition of the heavy and light chains indicated) [Tsiftsoglou 2006]; complement component C3b + H2O -> complement component C3c + ? (complement factor I production of human keratinocytes analyzed, with and without stimulation by IFN-gamma, IL-1alpha, IL-6, TNF-alpha, TGF-beta1) [Timar 2007]; complement component C3b + H2O -> complement component C3c + ? (production of complement factor I in non-small cell lung cancer cell lines analyzed) [Okroj 2008]; complement factor I production analyzed by RT-PCR [Okroj 2008]; complement factor I production analyzed, no mRNA expression detected [Okroj 2008]; production of complement factor I analyzed, no mRNA expression detected [Okroj 2008]; complement component C3b + H2O -> complement component C3c + ? (complement factor I mutants predisposing to atypical hemolytic uremic syndrome analyzed, cofactor function of complement components C3b and Cb4 tested) [Kavanagh 2008]; complement component C3b + H2O -> ? [Nilsson 2009, Nilsson 2010]; complement component C4b + H2O -> ? [Nilsson 2009, Nilsson 2010]; complement component C3b + H2O -> inactivated C3b + ? (factor I mediates cleavage of C3b between Arg1298 and Ser1299) [Wang 2008]; FGR-7-amido-4-methylcoumarin + H2O -> FGR + 7-amino-4-methylcoumarin [Wang 2008]; complement component C3b + H2O -> inactivated C3b + ? [Hair 2008]; human factor I has little species-specificity like pig factor I, according to the relatively high homology of the AA sequences in the serine protease region, in comparison with those of membrane complement regulatory proteins [Nakahata 2008]
Substrates and products in Homo sapiens: complement factor C3b + H2O -> ? [Nilsson 2010]; complement factor C4b + H2O -> ? [Nilsson 2010]; tert-butyloxycarbonyl-Asp(benzyl)-Pro-Arg-7-amido-4-methylcoumarin + H2O -> ? [Nilsson 2010]; Boc-Asp(benzyl)-Pro-Arg-4-methylcoumarin 7-amide + H2O -> ? [Sanchez-Gallego 2012]
Cofactors in Homo sapiens: does not require cofactors for cleavage of synthetic substrates [Tsiftsoglou 2004]; complement component C4bp [Tsiftsoglou 2005]; complement receptor 1 [Tsiftsoglou 2005]; factor H [Tsiftsoglou 2005, Wang 2008]; membrane cofactor protein [Tsiftsoglou 2005]; clumping factor A is shed from the surface of Staphylococcus aureus and binds to factor I. Recombinant clumping factor A and the shed clumping factor A fragment increase factor I cleavage of C3b. Cofactor activity increases in a dose-dependent manner [Hair 2008]; complement factor C3b and C4b are degraded in the presence of cofactors factor H, C4b-binding protein (C4BP), membrane cofactor protein (MCP) and complement receptor (CR1), respectively [Nilsson 2010]; for cleavage of complement factor C3b or C4b, complement factor I is mixed with C4b-binding protein or membrane cofactor protein or complement receptor 1 or factor H [Nilsson 2010]
Metals and ions in Homo sapiens: Ca2+ (two Ca2+ ions per molecule are present, each bound to one of the LDLRA domains. Crystallization data) [Roversi 2011]
Activators (+) in Homo sapiens: factor H [Ekdahl 1990]; C3b receptor (obligate cofactor for factor I-mediated cleavage of cell bound C3bi) [Medicus 1983]; beta1H (potentiates the action of the enzyme on C3b) [Crossley 1981]; C4-binding protein (cofactor) [Crossley 1981]; C4bC3bINACo (cofactor in cleavage of C4b) [Nagasawa 1980]; beta1H (required for cleavage of C3b) [Fujita 1979]; C4-binding protein (C4-binding protein or C4bC3bINACo required for cleavage of C4b) [Fujita 1979]; C4bC3bINACo (C4-binding protein or C4bC3bINACo required for cleavage of C4b) [Fujita 1979]; JM4C8-Ag (purification of the pig analogue of human membrane cofactor protein, CD46/MCP, which has cofactor activity for cleavage of human and pig C3b) [Van den Berg 1997]; C4b binding protein (C4BP, required for activity, dependent on) [Sanchez-Gallego 2012, Malm 2012]; factor H (required for activity, dependent on) [Sanchez-Gallego 2012, Malm 2012]
Inhibitors (-) in Homo sapiens: diisopropylfluorophosphate [Ekdahl 1990]; K-76COOH [Medicus 1983]; 2-mercaptoethanol (10 mM, strong) [Crossley 1981]; dithiothreitol (1 mM, strong) [Crossley 1981]; NEM (1 mM, partial inhibition) [Crossley 1981]; phosphorylation of C3b inhibits the cleavage of the alpha'-chain of C3b [Ekdahl 1995]; antipain (0.1 mM, 80% inhibition of amidolytic activity) [Tsiftsoglou 2004]; Aprotinin (0.0005 mM, 23% inhibition of proteolytic activity. 0.0005 mM, 37% inhibition of amidolytic activity) [Tsiftsoglou 2004]; benzamidine (20 mM, 82% inhibition of amidolytic activity) [Tsiftsoglou 2004]; benzenesulfonyl fluorides (inhibits amidolytic activity) [Tsiftsoglou 2004]; benzyloxycarbonyl-D-Phe-Pro-methoxypropylboroglycinepinanediol ester (0.05 mM, 82% inhibition; inhibits amidolytic activity) [Tsiftsoglou 2004]; Cr2+ (inhibition of proteolytic and amidolytic activity, 54% inhibition of amidolytic activity at 1 mM, 43% inhibition of proteolytic activity at 0.1 mM) [Tsiftsoglou 2004]; Cu2+ (23% inhibition of amidolytic activity at 1 mM) [Tsiftsoglou 2004]; epsilon-aminocaproic acid (20 mM, 10% inhibition of amidolytic activity) [Tsiftsoglou 2004]; Fe3+ (inhibition of proteolytic and amidolytic activity, 59% inhibition of amidolytic activity at 1 mM, 23% inhibition of proteolytic activity at 0.1 mM) [Tsiftsoglou 2004]; Hg2+ (26% inhibition of amidolytic activity at 1 mM) [Tsiftsoglou 2004]; Hirudin [Tsiftsoglou 2004]; leupeptin (0.01 mM, 24% inhibition of amidolytic activity; 0.01 mM, 29% inhibition of proteolytic activity) [Tsiftsoglou 2004]; Lima bean trypsin inhibitor (0.05 mM, 20% inhibition of amidolytic activity) [Tsiftsoglou 2004]; no inhibition by 0.1 mM 1,10-phenanthroline, 0.001 mM pepstatin A, 0.1 mM chymostatin, 0.0002 mM, C1 inhibitor and 0.1 mM bestatin [Tsiftsoglou 2004]; Pefabloc TH (0.25 mM, 58% inhibition of amidolytic activity) [Tsiftsoglou 2004]; Pefabloc-SC (0.00025 mM, complete inhibition of amidolytic activity) [Tsiftsoglou 2004]; Pefabloc-Xa (0.00025 mM, 93% inhibition of amidolytic activity) [Tsiftsoglou 2004]; PMSF (1 mM, 42% inhibition of amidolytic activity) [Tsiftsoglou 2004]; Soybean trypsin inhibitor (0.05 mM, 37% inhibition of amidolytic activity) [Tsiftsoglou 2004]; suramin (1 mM, 90% inhibition of proteolytic activity. 1 mM, 87% inhibition of amidolytic activity) [Tsiftsoglou 2004]; Zn2+ (0.1 mM, 59% inhibition of proteolytic activity) [Tsiftsoglou 2004]; 4-(2-aminoethyl)benzenesulfonyl fluoride (0.25 mM, inhibits SP domain form and fI) [Tsiftsoglou 2005]
Inhibitors (-) in Homo sapiens: antipain (0.1 mM, inhibits SP domain form and fI) [Tsiftsoglou 2005]; Aprotinin (0.005 mM, inhibits SP domain form and fI) [Tsiftsoglou 2005]; factor H (inhibits SP domain form) [Tsiftsoglou 2005]; leupeptin (0.01 mM, inhibits SP domain form and fI) [Tsiftsoglou 2005]; suramin (1 mM, inhibits fI) [Tsiftsoglou 2005]; amyloid beta (binds to complement factor I which inhibits the ability of factor I to cleave C3b to inactivated C3b. Addition of factor I restores inactivated C3b production in amyloid beta-treated RPE cells. Preincubation of factor I with amyloid beta in the presence of factor H abolishes the ability of factor I to cleave FGR-7-amino-4-methylcoumarin) [Wang 2008]; factor I is in a proteolytically inactive form, it circulates in a zymogen-like state despite being fully processed to the mature sequence. This inactive form is maintained by the noncatalytic heavy-chain allosterically modulating activity of the light chain. Once the ternary complex of factor I, a cofactor and a substrate is formed, the allosteric inhibition is released, and factor I is oriented for cleavage [Roversi 2011]; the enzyme does not have any known physiological inhibitor, although synthetic inhibitors, such as suramin, are able to weakly inhibit it [Sanchez-Gallego 2012]; suramin (weak inhibition) [Sanchez-Gallego 2012]
KM in Homo sapiens: 0.0146 mM for tert-butyloxycarbonyl-Asp(benzyl ester)-Pro-Arg-4-methylcoumaryl-7-amide (pH 8.3, 37°C) [Tsiftsoglou 2004]; 0.027 mM for N-alpha-tert-butyloxycarbonyl-Val-Pro-Arg-4-methylcoumaryl-7-amide (pH 8.3, 37°C) [Tsiftsoglou 2004]; 0.128 mM for methylsulfonyl-D-Phe-Gly-Arg-4-methylcoumaryl-7-amide (pH 8.3, 37°C) [Tsiftsoglou 2004]; 0.041 mM for tert-butyloxycarbonyl-Asp(benzyl)-Pro-Arg-7-amido-4-methylcoumarin (mutant K182Q/R184Q, Vmax: 0.058 pmol/min/microgram protein) [Nilsson 2010]; 0.0508 mM for tert-butyloxycarbonyl-Asp(benzyl)-Pro-Arg-7-amido-4-methylcoumarin (mutant M220A/K221Q, Vmax: 0.01 pmol/min/microgram protein) [Nilsson 2010]; 0.054 mM for tert-butyloxycarbonyl-Asp(benzyl)-Pro-Arg-7-amido-4-methylcoumarin (mutant K51A/R62A/L73A/L76A/F82A, Vmax: 0.085 pmol/min/microgram protein) [Nilsson 2010]; 0.074 mM for tert-butyloxycarbonyl-Asp(benzyl)-Pro-Arg-7-amido-4-methylcoumarin (mutant K93Q/F94A, Vmax: 0.147 pmol/min/microgram protein) [Nilsson 2010]; 0.083 mM for tert-butyloxycarbonyl-Asp(benzyl)-Pro-Arg-7-amido-4-methylcoumarin (mutant L73A/L76A/F82A, Vmax: 0.053 pmol/min/microgram protein) [Nilsson 2010]; 0.103 mM for tert-butyloxycarbonyl-Asp(benzyl)-Pro-Arg-7-amido-4-methylcoumarin (mutant R130Q/R169Q, Vmax: 0.16 pmol/min/microgram protein) [Nilsson 2010]; 0.112 mM for tert-butyloxycarbonyl-Asp(benzyl)-Pro-Arg-7-amido-4-methylcoumarin (mutant K124Q/R150Q/F151A/K152Q, Vmax: 0.1 pmol/min/microgram protein) [Nilsson 2010]; 0.114 mM for tert-butyloxycarbonyl-Asp(benzyl)-Pro-Arg-7-amido-4-methylcoumarin (mutant D207N/Q219A, Vmax: 0.044 pmol/min/microgram protein) [Nilsson 2010]; 0.121 mM for tert-butyloxycarbonyl-Asp(benzyl)-Pro-Arg-7-amido-4-methylcoumarin (mutant V252A/I267A, Vmax: 1.284 pmol/min/microgram protein) [Nilsson 2010]; 0.122 mM for tert-butyloxycarbonyl-Asp(benzyl)-Pro-Arg-7-amido-4-methylcoumarin (mutant R150Q/F151A/K152Q, Vmax: 0.087 pmol/min/microgram protein) [Nilsson 2010]; 0.14 mM for tert-butyloxycarbonyl-Asp(benzyl)-Pro-Arg-7-amido-4-methylcoumarin (mutant D26N/K27Q/F29A/Q31A, Vmax: 0.834 pmol/min/microgram protein) [Nilsson 2010]; 0.149 mM for tert-butyloxycarbonyl-Asp(benzyl)-Pro-Arg-7-amido-4-methylcoumarin (wild-type, Vmax: 0.09 pmol/min/microgram protein) [Nilsson 2010]; 0.168 mM for tert-butyloxycarbonyl-Asp(benzyl)-Pro-Arg-7-amido-4-methylcoumarin (mutant F94A/K182Q/R184Q, Vmax: 0.672 pmol/min/microgram protein) [Nilsson 2010]; 0.177 mM for tert-butyloxycarbonyl-Asp(benzyl)-Pro-Arg-7-amido-4-methylcoumarin (mutant K51A/R62A, Vmax: 0.373 pmol/min/microgram protein) [Nilsson 2010]
KM in Homo sapiens: 0.195 mM for tert-butyloxycarbonyl-Asp(benzyl)-Pro-Arg-7-amido-4-methylcoumarin (mutant D207N/Q219A/M220A/K221Q, Vmax: 0.032 pmol/min/microgram protein) [Nilsson 2010]; 0.199 mM for tert-butyloxycarbonyl-Asp(benzyl)-Pro-Arg-7-amido-4-methylcoumarin (mutant F29A/Q31A, Vmax: 0.854 pmol/min/microgram protein) [Nilsson 2010]; 0.203 mM for tert-butyloxycarbonyl-Asp(benzyl)-Pro-Arg-7-amido-4-methylcoumarin (mutant V212A/L236A, Vmax: 2.126 pmol/min/microgram protein) [Nilsson 2010]
Specific activity in Homo sapiens: proteolytic activities of the native and partially deglycosylated forms analyzed, similar activities against complement component C3 indicated, charged glycans of complement factor I do not influence cofactor-substrate binding properties [Tsiftsoglou 2006]; hemolytic complement activity test performed, plasma levels and capability to degrade complement components C4b and C3b analyzed in wild-type and mutant protein, kinetics shown, no major differences between mutant and wild-type protein identified [Nilsson 2007]; keratinocytes stimulated with IFN-gamma (10-1000 U/ml), IL-1alpha (25-200 U/ml), IL-6 (250-1000 U/ml), TNF-alpha (100-1000 U/ml) or TGF-beta1, presence of complement factor I analyzed by monitoring cleavage of complement component C3b, assay with radiolabelled purified complement component C3b [Timar 2007]; presence of complement factor I analyzed by RT-PCR and by monitoring cleavage of complemement components C3b and C4b, assay described, protein concentrations determined by ELISA [Okroj 2008]; presence of complement factor I analyzed by RT-PCR and by monitoring cleavage of complement components C3b and C4b, assay described, protein concentrations determined by ELISA, complement-dependent lysis of non-small cell lung cancer cells analyzed [Okroj 2008]; presence of complement factor I analyzed by RT-PCR and by monitoring cleavage of the complement components C3b and C4b, assay described, protein concentrations determined by ELISA, complement-dependent lysis of non-small cell lung cancer cells analyzed [Okroj 2008]; assay of complement component C3b and Cb4 cofactor function and endpoint assay described, complement component C3b and Cb4 cofactor function of M120I, G243D and R388H correspond to those of unmodified proteins, 30% activity retained in R299W mutants, no activity in the mutants D501N, D506V and I322T observed [Kavanagh 2008]
Function in Homo sapiens: malfunction (mutations in complement factor I affect both secretion and function of complement factor I, which leads to impaired regulation of the complement system in atypical hemolytic uremic syndrome) [Nilsson 2010]; physiological function (the interaction of clumping factor A with factor I contributes to Staphylococcus aureus virulence by a complement-mediated mechanism) [Hair 2010]; physiological function (factor I is in a proteolytically inactive form, it circulates in a zymogen-like state despite being fully processed to the mature sequence. This inactive form is maintained by the noncatalytic heavy-chain allosterically modulating activity of the light chain. Once the ternary complex of factor I, a cofactor and a substrate is formed, the allosteric inhibition is released, and factor I is oriented for cleavage. General model for factor I regulation of complement predicts that binding of the cofactor to C3b produces a stable platform onto which the factor I can dock, binding of factor I releases the allosteric inhibitory effects of the heavy chain and induces remodeling of the zymogen-activation domain and the active site forms around the substrate loop for the primary cleavage event) [Roversi 2011]; physiological function (factor I is a serine protease that inhibits all complement pathways by degrading activated complement components C3b and C4b. It functions only in the presence of several cofactors, such as factor H, C4b-binding protein, complement receptor 1, and membrane cofactor protein) [Sanchez-Gallego 2012]; malfunction (two mutations, G17V and C196S, in the enzyme are identified in patients, which result in failure to secrete the enzyme, phenotype with high C3, membrane attack complex, and interleukin-1 levels in the brain and perivascular hemorrhagic necrosis, subacute inflammation in the subcortical white matter, patchy demyelination and an inflammatory infiltrate with a neutrophilic and histiocytic predominance, overview. Mutations of complement factor I and potential mechanisms of neuroinflammation in acute hemorrhagic leukoencephalitis, overview) [Broderick 2013]; the enzyme can be selectively bound by Prevotella intermedia ATCC 25611 cells, the bound enzyme retains its serine protease activity, interaction analysis, overview [Malm 2012]; physiological function (the serine protease Factor I (FI) is the central inhibitor of complement degrading complement components C3b and C4b in the presence of cofactors such as C4b binding protein (C4BP) and factor H (FH). The selective enzyme binding by the bacterium Prevotella intermedia in human serum represents a distinct mechanism contributing to complement evasion by a Gram-negative bacterial pathogen associated with chronic diseases. Binding of enzyme cofactors C4BP and FH by Prevotella intermedia ATCC 25611 leads to increased degradation of C4b and C3b, respectively) [Malm 2012]
Localisation in Homo sapiens: membrane (surface-bound form of the serine protease domain) [Nakahata 2008]; endoplasmic reticulum (upon EndoH digestion, a large fraction of wild-type complement factor I is EndoH sensitive and displays faster mobility upon electrophoresis representing protein in endoplasmic reticulum still undergoing processing, but significant amount of wild-type complement factor I is resistant to EndoH indicates transport to late secretory compartments and beyond) [Nilsson 2010]; secretory vesicle (upon EndoH digestion, a large fraction of wild-type complement factor I is EndoH sensitive and displays faster mobility upon electrophoresis representing protein in endoplasmic reticulum still undergoing processing, but significant amount of wild-type complement factor I is resistant to EndoH indicates transport to late secretory compartments and beyond) [Nilsson 2010]; extracellular (the enzyme circulates in the blood) [Sanchez-Gallego 2012]; extracellular [Broderick 2013, Malm 2012]
Source tissue in Homo sapiens: plasma [Hsiung 1982, Crossley 1981, Nagasawa 1980, DiScipio 1994]; serum [Crossley 1981, Cunnion 2005, Tsiftsoglou 2006, Nilsson 2007, Nilsson 2009, Yuasa 2008, Ponce-Castro 2008, Roversi 2011, Malm 2012]; blood serum [Cunnion 2004, Hair 2008]; blood plasma [Kavanagh 2005]; keratinocyte (incubation of foreskin with thermolysin followed by trypsinization) [Timar 2007]; carcinoid cell (no mRNA of complement factor I detected in carcinoid cells H720, H727) [Okroj 2008]; large cell carcinoma cell line (LCC, no mRNA expression detected in LCC H661) [Okroj 2008]; lung adenocarcinoma cell line (AC, mRNA of complement factor I detected in H2087 and H358 but not in H1264 and A549) [Okroj 2008]; lung squamous cell carcinoma cell (SCC, squamous cell carcinoma, mRNA of complement factor I detected in H226 but not in H157, H1385) [Okroj 2008]; small cell lung cancer cell (SCLC, no mRNA of complement factor I detected in H69, H82, H187, H209, H345, N417, H510) [Okroj 2008]; HEK-293 cell (transfected with mutant and wild-type forms of complement factor I) [Kavanagh 2008]; blood [Chan 2009, Ponce-Castro 2008]; blood (CFI-deficient patients have very low levels of CFI in their blood) [Nilsson 2009]; RPE cell [Wang 2008]; blood (the enzyme circulates in a zymogen-like state in blood) [Sanchez-Gallego 2012]; the enzyme is produced mainly in the liver but also by monocytes, fibroblasts, keratinocytes, and endothelial cells [Sanchez-Gallego 2012]; breast cancer cell [Okroj 2015]; MDA-MB-468 cell [Okroj 2015]
Post-translational modification in Homo sapiens: side-chain modification (glycoprotein) [Hsiung 1982]; side-chain modification (carbohydrate content is at least 10.7% w/w, not including neuraminic acid, with 7.2% hexose and 3.2% glucosamine) [Crossley 1981]; glycoprotein (the first GlcNAc residue of each of the six N-linked glycosylation sites is ordered and visible in the electron density, crystallization data) [Roversi 2011]; glycoprotein (factor I is a multidomain acute phase glycoprotein, that is N-glycosylated at six positions (25-27%, w/w) with heavily sialylated biantennary glycans. Three-dimensional overview of the glycosylation sites. Deglycosylation by endoglycosidases, profile overview) [Sanchez-Gallego 2012]

References:
[Ekdahl 1990] Ekdahl, K.N.; Nilsson, U.R.; Nilsson, B. Inhibition of factor I by diisopropylfluorophosphate. Evidence of conformational changes in factor I induced by C3b and additional studies on the specificity of factor I (1990), J. Immunol., 144, 4269-4274.
[Medicus 1983] Medicus, R.G.; Melamed, J.; Arnaout, M.A. Role of human factor I and C3b receptor in the cleavage of surface-bound C3bi molecules (1983), Eur. J. Immunol., 13, 465-470.
[Hsiung 1982] Hsiung, L.; Barclay, A.N.; Brandon, M.R.; Sim, E.; Porter, R.R. Purification of human C3b inactivator by monoclonal-antibody affinity chromatography (1982), Biochem. J., 203, 293-298.
[Crossley 1981] Crossley, L.G. C3b inactivator and beta1H (1981), Methods Enzymol., 80, 112-124.
[Nagasawa 1980] Nagasawa, S.; Ichihara, C.; Stroud, R.M. Cleavage of C4b by C3b inactivator: production of a nicked form of C4b, C4b', as an intermediate cleavage product of C4b by C3b inactivator (1980), J. Immunol., 125, 578-582.
[Fujita 1979] Fujita, T.; Nussenzweig, V. The role of C4-binding protein and beta1H in proteolysis of C4b and C3b (1979), J. Exp. Med., 150, 267-276.
[Gaither 1979] Gaither, T.A.; Hammer, C.H.; Frank, M.M. Studies of the molecular mechanisms of C3b inactivation and a simplified assay of beta1H and the C3b inactivator (C3bINA) (1979), J. Immunol., 123, 1195-1204.
[DiScipio 1994] DiScipio, R.G. The fractionation of human plasma proteins (1994), Protein Expr. Purif., 5, 178-186.
[Van den Berg 1997] Van den Berg, C.W.; Perez de la Lastra, J.M.; Llanes, D.; Morgan, B.P. Purification and characterization of the pig analogue of human membrane cofactor protein (CD46/MCP) (1997), J. Immunol., 158, 1703-1709.
[Ekdahl 1995] Ekdahl, K.N.; Nilsson, B. Phosphorylation of complement component C3 and C3 fragments by a human platelet protein kinase (1995), J. Immunol., 154, 6402-6510.
[Cunnion 2004] Cunnion, K.M.; Hair, P.S.; Buescher, E.S. Cleavage of complement C3b to iC3b on the surface of Staphylococcus aureus is mediated by serum complement factor I (2004), Infect. Immun., 72, 2858-2863.
[Tsiftsoglou 2004] Tsiftsoglou, S.A.; Sim, R.B. Human complement factor I does not require cofactors for cleavage of synthetic substrates (2004), J. Immunol., 173, 367-375.
[Tsiftsoglou 2005] Tsiftsoglou, S.A.; Willis, A.C.; Li, P.; Chen, X.; Mitchell, D.A.; Rao, Z.; Sim, R.B. The catalytically active serine protease domain of human complement factor I (2005), Biochemistry, 44, 6239-6249.
[Kavanagh 2005] Kavanagh, D.; Kemp, E.J.; Mayland, E.; Winney, R.J.; Duffield, J.S.; Warwick, G.; Richards, A.; Ward, R.; Goodship, J.A.; Goodship, T.H. Mutations in complement factor I predispose to development of atypical hemolytic uremic syndrome (2005), J. Am. Soc. Nephrol., 16, 2150-2155.
[Cunnion 2005] Cunnion, K.M.; Buescher, E.S.; Hair, P.S. Serum complement factor I decreases Staphylococcus aureus phagocytosis (2005), J. Lab. Clin. Med., 146, 279-286.
[Tsiftsoglou 2006] Tsiftsoglou, S.A.; Arnold, J.N.; Roversi, P.; Crispin, M.D.; Radcliffe, C.; Lea, S.M.; Dwek, R.A.; Rudd, P.M.; Sim, R.B. Human complement factor I glycosylation: structural and functional characterisation of the N-linked oligosaccharides (2006), Biochim. Biophys. Acta, 1764, 1757-1766.
[Nilsson 2007] Nilsson, S.C.; Karpman, D.; Vaziri-Sani, F.; Kristoffersson, A.C.; Salomon, R.; Provot, F.; Fremeaux-Bacchi, V.; Trouw, L.A.; Blom, A.M. A mutation in factor I that is associated with atypical hemolytic uremic syndrome does not affect the function of factor I in complement regulation (2007), Mol. Immunol., 44, 1835-1844.
[Timar 2007] Timar, K.K.; Junnikkala, S.; Dallos, A.; Jarva, H.; Bhuiyan, Z.A.; Meri, S.; Bos, J.D.; Asghar, S.S. Human keratinocytes produce the complement inhibitor factor I: Synthesis is regulated by interferon-gamma (2007), Mol. Immunol., 44, 2943-2949.
[Okroj 2008] Okroj, M.; Hsu, Y.F.; Ajona, D.; Pio, R.; Blom, A.M. Non-small cell lung cancer cells produce a functional set of complement factor I and its soluble cofactors (2008), Mol. Immunol., 45, 169-179.
[Kavanagh 2008] Kavanagh, D.; Richards, A.; Noris, M.; Hauhart, R.; Liszewski, M.K.; Karpman, D.; Goodship, J.A.; Fremeaux-Bacchi, V.; Remuzzi, G.; Goodship, T.H.; Atkinson, J.P. Characterization of mutations in complement factor I (CFI) associated with hemolytic uremic syndrome (2008), Mol. Immunol., 45, 95-105.
[Chan 2009] Chan, M.R.; Thomas, C.P.; Torrealba, J.R.; Djamali, A.; Fernandez, L.A.; Nishimura, C.J.; Smith, R.J.; Samaniego, M.D. Recurrent atypical hemolytic uremic syndrome associated with factor I mutation in a living related renal transplant recipient (2009), Am. J. Kidney Dis., 53, 321-326.
[Fagerness 2009] Fagerness, J.A.; Maller, J.B.; Neale, B.M.; Reynolds, R.C.; Daly, M.J.; Seddon, J.M. Variation near complement factor I is associated with risk of advanced AMD (2009), Eur. J. Hum. Genet., 17, 100-104.
[Nilsson 2009] Nilsson, S.C.; Trouw, L.A.; Renault, N.; Miteva, M.A.; Genel, F.; Zelazko, M.; Marquart, H.; Muller, K.; Sjoeholm, A.G.; Truedsson, L.; Villoutreix, B.O.; Blom, A.M. Genetic, molecular and functional analyses of complement factor I deficiency (2009), Eur. J. Immunol., 39, 310-323.
[Yuasa 2008] Yuasa, I.; Nakagawa, M.; Umetsu, K.; Harihara, S.; Matsusue, A.; Nishimukai, H.; Fukumori, Y.; Saitou, N.; Park, K.S.; Jin, F.; Lucotte, G.; Chattopadhyay, P.K.; Henke, L.; Henke, J. Molecular basis of complement factor I (CFI) polymorphism: one of two polymorphic suballeles responsible for CFI A is Japanese-specific (2008), J. Hum. Genet., 53, 1016-1021.
[Wang 2008] Wang, J.; Ohno-Matsui, K.; Yoshida, T.; Kojima, A.; Shimada, N.; Nakahama, K.; Safranova, O.; Iwata, N.; Saido, T.C.; Mochizuki, M.; Morita, I. Altered function of factor I caused by amyloid beta: implication for pathogenesis of age-related macular degeneration from Drusen (2008), J. Immunol., 181, 712-720.
[Hair 2008] Hair, P.S.; Ward, M.D.; Semmes, O.J.; Foster, T.J.; Cunnion, K.M. Staphylococcus aureus clumping factor A binds to complement regulator factor I and increases factor I cleavage of C3b (2008), J. Infect. Dis., 198, 125-133.
[Ponce-Castro 2008] Ponce-Castro, I.M.; Gonzalez-Rubio, C.; Delgado-Cervino, E.M.; Abarrategui-Garrido, C.; Fontan, G.; Sanchez-Corral, P.; Lopez-Trascasa, M. Molecular characterization of Complement Factor I deficiency in two Spanish families (2008), Mol. Immunol., 45, 2764-2771.
[Nakahata 2008] Nakahata, K.; Matsunami, K.; Kobayashi, C.; Omori, T.; Xu, H.; Firdawes, S.; Fukuzawa, M.; Miyagawa, S. Analysis of the serine protease function of porcine factor I produced by liver cells for xenotransplantation (2008), Transpl. Immunol., 19, 30-36.
[Nilsson 2010] Nilsson, S.C.; Kalchishkova, N.; Trouw, L.A.; Fremeaux-Bacchi, V.; Villoutreix, B.O.; Blom, A.M. Mutations in complement factor I as found in atypical hemolytic uremic syndrome lead to either altered secretion or altered function of factor I (2010), Eur. J. Immunol., 40, 172-185.
[Hair 2010] Hair, P.S.; Echague, C.G.; Sholl, A.M.; Watkins, J.A.; Geoghegan, J.A.; Foster, T.J.; Cunnion, K.M. Clumping factor A interaction with complement factor I increases C3b cleavage on the bacterial surface of Staphylococcus aureus and decreases complement-mediated phagocytosis (2010), Infect. Immun., 78, 1717-1727.
[Ennis 2010] Ennis, S.; Gibson, J.; Cree, A.; Collins, A.; Lotery, A. Support for the involvement of complement factor I in age-related macular degeneration (2010), Eur. J. Hum. Genet., 18, 15-16.
[Roversi 2011] Roversi, P.; Johnson, S.; Caesar, J.J.; McLean, F.; Leath, K.J.; Tsiftsoglou, S.A.; Morgan, B.P.; Harris, C.L.; Sim, R.B.; Lea, S.M. Structural basis for complement factor I control and its disease-associated sequence polymorphisms (2011), Proc. Natl. Acad. Sci. USA, 108, 12839-12844.
[Sanchez-Gallego 2012] Sanchez-Gallego, J.I.; Groeneveld, T.W.; Krentz, S.; Nilsson, S.C.; Villoutreix, B.O.; Blom, A.M. Analysis of binding sites on complement factor I using artificial N-linked glycosylation (2012), J. Biol. Chem., 287, 13572-13583.
[Broderick 2013] Broderick, L.; Gandhi, C.; Mueller, J.L.; Putnam, C.D.; Shayan, K.; Giclas, P.C.; Peterson, K.S.; Aceves, S.S.; Sheets, R.M.; Peterson, B.M.; Newbury, R.O.; Hoffman, H.M.; Bastian, J.F. Mutations of complement factor I and potential mechanisms of neuroinflammation in acute hemorrhagic leukoencephalitis (2013), J. Clin. Immunol., 33, 162-171.
[Malm 2012] Malm, S.; Jusko, M.; Eick, S.; Potempa, J.; Riesbeck, K.; Blom, A.M. Acquisition of complement inhibitor serine protease factor I and its cofactors C4b-binding protein and factor H by Prevotella intermedia (2012), PLoS ONE, 7, e34852.
[Okroj 2015] Okroj, M.; Holmquist, E.; Nilsson, E.; Anagnostaki, L.; Jirstroem, K.; Blom, A.M. Local expression of complement factor I in breast cancer cells correlates with poor survival and recurrence (2015), Cancer Immunol. Immunother., 64, 467-478 .
[Kumar 2017] Kumar, J.; Yadav, V.; Phulera, S.; Kamble, A.; Gautam, A.; Panwar, H.; Sahu, A. Species specificity of vaccinia virus complement control protein for the bovine classical pathway is governed primarily by direct interaction of its acidic residues with factor I (2017), J. Virol., 91, e00668-17 .